Pathway figure: Molecular Mechanisms of Hepatoblastoma
Paper: Molecular Mechanisms of Hepatoblastoma. Yi Zhang, et al. Semin Liver Dis. ;41(1):28-41. PMC8524782, F2
Text mining of the figure suggests these Homo sapiens genes: CTNNB1, AXIN1, APC, LRP5, GSK3B, GLUL, GREB1, LECT2, LGR5, HGF

Caption: Mechanisms responsible for β-catenin activation in human hepatoblastoma (HB). (A) In quiescent hepatocytes, the β-catenin pathway is turned off (β-catenin OFF). Wild-type β-catenin (unstable β-catenin) is sequestered by a destruction complex consisting of adenomatous polyposis coli (APC), glycogen synthase kinase 3β (GSK-3β), AXIN1, and casein kinase I α (CK1-α) and primed for proteolysis. (B) In HB, through somatic mutations (mutant β-catenin), β-catenin escapes proteasomal degradation and translocates into the nucleus, where it associates with T cell factor (TCF)/lymphoid enhancer 1 (LEF-1) transcription factors and induces the transcription (transcription ON) of target genes, including glutamine synthetase (GLUL), growth regulation by estrogen in breast cancer 1 (GREB1), leukocyte-cell-derived chemotaxin 2 (LECT2), cyclin D1, leucine-rich repeat containing G protein-coupled receptor 5 (LGR5), c-Myc, etc. Alternatively, β-catenin degradation is suppressed by HB tumor cells via CAPRIN2-activating mutations. Mutant CAPRIN2 activates LDL-receptor-related protein 5 and 6 (LRP5/6) than in turn activates the adaptor protein Disheveled (DVL). Consequently, DVL triggers GSK-3β inactivation and disrupts the β-catenin destruction complex. Furthermore, c-Met receptor activation by hepatocyte growth factor (HGF) induces nuclear translocation of β-catenin via tyrosine phosphorylation. In quiescence, c-Met and β-catenin physically interact at the inner surface of the hepatocyte plasma membrane.
